# LndYR - Micrococcineae

Organism: Micrococcineae
Source: RegPrecise 3
Regulator type: Transcription factor
Genomes: Janibacter sp. HTCC2649 (3 genes); Beutenbergia cavernae DSM 12333 (3 genes)
Most common sites: ATTGTGCTAGTTACCTAGTGGAAT, CTTGTACTATCTTCTTAGTGGAAC

Regulated gene orthologs, most conserved first:
- lndYR (Transcriptional regulator of landomycin production, GntR family): 2 of 2 genomes (JNB_13093, Bcav_0983)
- lndWA (Landomycin ABC transporter, ATP-binding protein): 2 of 2 genomes (JNB_13088, Bcav_0982)
- lndWP (Landomycin ABC transporter, permease protein): 2 of 2 genomes (JNB_13083, Bcav_0981)

Biological process: Antibiotic resistance
Regulator family: GntR/Others
